Organism: Escherichia coli O6:H1 (strain CFT073 / ATCC 700928 / UPEC)

Sub-pathway: L-leucine from 3-methyl-2-oxobutanoate
Step 1 of 4: 2-isopropylmalate synthase, gene leuA (c0091), UniProt Q8FL75, EC 2.3.3.13
  3-methyl-2-oxobutanoate + acetyl-CoA + H2O = (2S)-2-isopropylmalate + CoA + H(+) [RHEA:21524]
  Cofactors: Mn(2+)
  Location: Cytoplasm
  Evidence for the pathway: by sequence model
Step 2 of 4: 3-isopropylmalate dehydratase large subunit, gene leuC (c0089), UniProt P0A6A7, EC 4.2.1.33
  (2R,3S)-3-isopropylmalate = (2S)-2-isopropylmalate [RHEA:32287]
  Cofactors: [4Fe-4S] cluster
  Function: Catalyzes the isomerization between 2-isopropylmalate and 3-isopropylmalate, via the formation of 2-isopropylmaleate.
  Evidence for the pathway: by sequence model
Step 2 of 4: 3-isopropylmalate dehydratase small subunit, gene leuD (c0087), UniProt Q8FL79, EC 4.2.1.33
  (2R,3S)-3-isopropylmalate = (2S)-2-isopropylmalate [RHEA:32287]
Step 3 of 4: 3-isopropylmalate dehydrogenase, gene leuB (c0090), UniProt Q8FL76, EC 1.1.1.85
  (2R,3S)-3-isopropylmalate + NAD(+) = 4-methyl-2-oxopentanoate + CO2 + NADH [RHEA:32271]
  Cofactors: Mg(2+), Mn(2+)
  Location: Cytoplasm
  Evidence for the pathway: by sequence model
Step 4 of 4: Branched-chain-amino-acid aminotransferase, gene ilvE (c4692), UniProt P0AB81, EC 2.6.1.42
  L-leucine + 2-oxoglutarate = 4-methyl-2-oxopentanoate + L-glutamate [RHEA:18321]
  L-isoleucine + 2-oxoglutarate = (S)-3-methyl-2-oxopentanoate + L-glutamate [RHEA:24801]
  L-valine + 2-oxoglutarate = 3-methyl-2-oxobutanoate + L-glutamate [RHEA:24813]
  Cofactors: pyridoxal 5'-phosphate

Pathway: L-leucine biosynthesis (amino-acid biosynthesis) in Escherichia coli O6:H1 (strain CFT073 / ATCC 700928 / UPEC).
